Oxidative phosphorylation in Bradyrhizobium diazoefficiens (strain JCM 10833 / BCRC 13528 / IAM 13628 / NBRC 14792 / USDA 110)

Class: Energy metabolism

Member: Probable cytochrome c oxidase subunit 1, gene blr2715, UniProt P98057, EC 7.1.1.9
  4 Fe(II)-[cytochrome c] + O2 + 8 H(+)(in) = 4 Fe(III)-[cytochrome c] + 2 H2O + 4 H(+)(out) [RHEA:11436]
  Location: Cell membrane; Multi-pass membrane protein
Member: Cytochrome c oxidase subunit 1, gene ctaD (blr1171), UniProt P31833, EC 7.1.1.9
  4 Fe(II)-[cytochrome c] + O2 + 8 H(+)(in) = 4 Fe(III)-[cytochrome c] + 2 H2O + 4 H(+)(out) [RHEA:11436]
  Location: Cell membrane; Multi-pass membrane protein
  Function: Cytochrome c oxidase is the component of the respiratory chain that catalyzes the reduction of oxygen to water. Subunits 1-3 form the functional core of the enzyme complex. CO I is the catalytic subunit of the enzyme. Electrons originating in cytochrome c are transferred via the copper A center of subunit 2 and heme A of subunit 1 to the bimetallic center formed by heme A3 and copper B.
Member: Cytochrome c oxidase subunit 1 homolog, bacteroid, gene fixN (blr2763), UniProt Q03073, EC 7.1.1.9
  4 Fe(II)-[cytochrome c] + O2 + 8 H(+)(in) = 4 Fe(III)-[cytochrome c] + 2 H2O + 4 H(+)(out) [RHEA:11436]
  Cofactors: Cu(2+), heme b
  Location: Cell membrane; Multi-pass membrane protein
  Function: Cytochrome c oxidase is the component of the respiratory chain that catalyzes the reduction of oxygen to water. Subunits 1-3 form the functional core of the enzyme complex. Co I is the catalytic subunit of the enzyme. Electrons originating in cytochrome c or a quinol are transferred to the bimetallic center formed by a high-spin heme and copper B.
Member: Cbb3-type cytochrome c oxidase subunit FixP, gene fixP (blr2766), UniProt Q03075
  Cofactors: heme c
  Location: Cell inner membrane; Single-pass membrane protein
  Function: C-type cytochrome. Part of the cbb3-type cytochrome c oxidase complex. FixP subunit is required for transferring electrons from donor cytochrome c via its heme groups to FixO subunit. From there, electrons are shuttled to the catalytic binuclear center of FixN subunit where oxygen reduction takes place. The complex also functions as a proton pump.
  Evidence for the pathway: by similarity
